# Integrin alpha4beta1 signaling
KEGG network element N01921, Homo sapiens
Type: Reference

Definition
(VCAM1,ICAM4,MADCAM1,FN1,OPN,THBS) -> ITGA4+ITGB1 -> (Adaptor,FAK,Src)

Steps
1. (VCAM1,ICAM4,MADCAM1,FN1,OPN,THBS) ((VCAM1, ICAM4, MADCAM1, FN1, SPP1, (THBS1, THBS2, THBS3, THBS4, COMP))) activates ITGA4+ITGB1.
2. ITGA4+ITGB1 activates (Adaptor,FAK,Src) ((((FLNA, FLNB), (TLN1, TLN2), (ACTN4, ACTN1), PXN, VCL, (FERMT1, FERMT2, FERMT3), (PARVA, PARVB, PARVG), (LIMS1, LIMS2)), PTK2, SRC)).

Genes
* VCAM1; vascular cell adhesion molecule 1 (GeneID 7412)
* ICAM4; intercellular adhesion molecule 4 (Landsteiner-Wiener blood group) (GeneID 3386)
* MADCAM1; mucosal vascular addressin cell adhesion molecule 1 (GeneID 8174)
* FN1; fibronectin 1 (GeneID 2335)
* SPP1; secreted phosphoprotein 1 (GeneID 6696)
* THBS1; thrombospondin 1 (GeneID 7057)
* THBS2; thrombospondin 2 (GeneID 7058)
* THBS3; thrombospondin 3 (GeneID 7059)
* THBS4; thrombospondin 4 (GeneID 7060)
* COMP; cartilage oligomeric matrix protein (GeneID 1311)
* ITGA4; integrin subunit alpha 4 (GeneID 3676)
* ITGB1; integrin subunit beta 1 (GeneID 3688)
* FLNA; filamin A (GeneID 2316)
* FLNB; filamin B (GeneID 2317)
* TLN1; talin 1 (GeneID 7094)
* TLN2; talin 2 (GeneID 83660)
* ACTN4; actinin alpha 4 (GeneID 81)
* ACTN1; actinin alpha 1 (GeneID 87)
* PXN; paxillin (GeneID 5829)
* VCL; vinculin (GeneID 7414)
* FERMT1; FERM domain containing kindlin 1 (GeneID 55612)
* FERMT2; FERM domain containing kindlin 2 (GeneID 10979)
* FERMT3; FERM domain containing kindlin 3 (GeneID 83706)
* PARVA; parvin alpha (GeneID 55742)
* PARVB; parvin beta (GeneID 29780)
* PARVG; parvin gamma (GeneID 64098)
* LIMS1; LIM zinc finger domain containing 1 (GeneID 3987)
* LIMS2; LIM zinc finger domain containing 2 (GeneID 55679)
* PTK2; protein tyrosine kinase 2 (GeneID 5747)
* SRC; SRC proto-oncogene, non-receptor tyrosine kinase (GeneID 6714)

Network maps
* Integrin signaling (nt06548)

Pathways
* Integrin signaling (hsa04518)

References
* Goodman SL and Picard M. Integrins as therapeutic targets. Trends Pharmacol Sci 33:405-12 (2012) doi:10.1016/j.tips.2012.04.002
* Takada Y et al. The integrins. Genome Biol 8:215 (2007) doi:10.1186/gb-2007-8-5-215
* Pang X et al. Targeting integrin pathways: mechanisms and advances in therapy. Signal Transduct Target Ther 8:1 (2023) doi:10.1038/s41392-022-01259-6
